1,3-beta-glucan synthase
KEGG ortholog K00706
EC: 2.4.1.34

Reactions catalysed:
  UDP-glucose + 1,3-beta-D-Glucan <=> UDP + 1,3-beta-D-Glucan (R03118)

Pathways:
  Starch and sucrose metabolism (map00500)
  Metabolic pathways (map01100)
  MAPK signaling pathway - yeast (map04011)

Functional classification:
  KEGG Orthology (KO) > Brite Hierarchies > Protein families: metabolism > Glycosyltransferases
  Enzymes > 2. Transferases > 2.4  Glycosyltransferases > 2.4.1  Hexosyltransferases > 2.4.1.34  1,3-beta-glucan synthase
  Glycosyltransferases > Polysaccharide > Structural polysaccharide

Genes in model organisms:
  Saccharomyces cerevisiae (budding yeast): GSC2, FKS1, FKS3
  Schizosaccharomyces pombe (fission yeast): bgs4, bgs1, bgs2, bgs3

Cross-references:
  GO: 0003843
  CAZy: GT48

References:
  Mazur P et al. Differential expression and function of two homologous subunits of yeast 1,3-beta-D-glucan synthase. Mol Cell Biol 15:5671-81 (1995) PMID:7565718
